Category: Ceroid Lipofuscinosis, Neuronal, Parry Type
Organism: Homo sapiens
Source: DisGeNet, disease

Members (5):
- ATP13A2, CLN3, CLN6, DNAJC5, TPP1